Organism: Rattus norvegicus
Source: CORUM 5.0

Subunits:
- Kcna1
- Kcna3

Complex: Kcna1-Kcna3 complex